AMP biosynthesis via de novo pathway in Yersinia pseudotuberculosis serotype O:1b (strain IP 31758)

Class: Purine metabolism

Sub-pathway: AMP from IMP
Step 1 of 2: Adenylosuccinate synthetase, gene purA (YpsIP31758_3648), UniProt A7FMX4, EC 6.3.4.4
  IMP + L-aspartate + GTP = N(6)-(1,2-dicarboxyethyl)-AMP + GDP + phosphate + 2 H(+) [RHEA:15753]
  Cofactors: Mg(2+)
  Location: Cytoplasm
  Function: Plays an important role in the de novo pathway of purine nucleotide biosynthesis. Catalyzes the first committed step in the biosynthesis of AMP from IMP.
  Evidence for the pathway: by sequence model
